Snake venom metalloproteinase leucurolysin-A (UniProt P84907, HMDBP13494); also called Leuc-A, SVMP

Organism: Bothrops leucurus
EC: 3.4.24.-
Specific function: Non-hemorrhagic metalloproteinase that hydrolyzes the alpha chains of fibrinogen, as well as fibrin, fibronectin and casein. Beta and gamma chains are also hydrolyzed, but more slowly. Thrombolytic activity is also observed. Induces detachment of endothelial cells followed by death, and inhibits endothelial cell adhesion to fibronectin. Induces edema in mouse paw. Inhibits ADP-induced platelet aggregation on human platelet-rich plasma with an IC(50) of 2.8 uM.
Domains: Reprolysin (PF01421)

Associated metabolites:
Fibrin

Gene Ontology:
Biological process: fibrinolysis
Cellular component: extracellular region
Molecular function: toxin activity; metalloendopeptidase activity; zinc ion binding

References:
PMID 19652343, PMID 16139412, PMID 17482228